MNXR205112: reaction in the MetaNetX namespace

Reaction: (4Z,7Z,10Z,13Z,16Z,19Z)-docosahexaenoyl-CoA + sn-glycerol 3-phosphate = 1-(4Z,7Z,10Z,13Z,16Z,19Z-Docosahexaenoyl)-Glycero-3-Phosphate + CoA
Mass and charge balanced.
Compounds:
- (4Z,7Z,10Z,13Z,16Z,19Z)-docosahexaenoyl-CoA (MNXM1104405; chebi:74298), C43H62N7O17P3S, charge -4, SMILES CC/C=C\C/C=C\C/C=C\C/C=C\C/C=C\C/C=C\CCC(=O)SCCNC(=O)CCNC(=O)[C@H](O)C(C)(C)COP(=O)([O-])OP(=O)([O-])OC[C@H]1O[C@@H](N2C=NC3=C2N=CN=C3N)[C@H](O)[C@@H]1OP(=O)([O-])[O-]
- sn-glycerol 3-phosphate (MNXM66; chebi:57597), C3H7O6P, charge -2, SMILES O=P([O-])([O-])OC[C@H](O)CO
- 1-(4Z,7Z,10Z,13Z,16Z,19Z-Docosahexaenoyl)-Glycero-3-Phosphate (MNXM1560493; vmhM:M00450), C25H37O7P, charge -2, SMILES CCC=CCC=CCC=CCC=CCC=CCC=CCCC(=O)OCC(O)COP(=O)([O-])[O-]
- CoA (MNXM727276; chebi:57287), C21H32N7O16P3S, charge -4, SMILES CC(C)(COP(=O)([O-])OP(=O)([O-])OC[C@H]1O[C@@H](N2C=NC3=C2N=CN=C3N)[C@H](O)[C@@H]1OP(=O)([O-])[O-])[C@@H](O)C(=O)NCCC(=O)NCCS

The same reaction in each source database:
- VMH HMR_0529: cervonyl coenzyme A + Glycerol 3-phosphate => Coenzyme A + 1-(4Z,7Z,10Z,13Z,16Z,19Z-Docosahexaenoyl)-Glycero-3-Phosphate
